EC 1.3.98.1: dihydroorotate oxidase (fumarate)

Other names: DHOD; DHODase; DHOdehase; dihydoorotic acid dehydrogenase; dihydroorotate dehydrogenase; dihydroorotate oxidase
Class: Oxidoreductases (EC 1.-.-.-) > Acting on the CH-CH group of donors (EC 1.3.-.-) > With other, known, acceptors (EC 1.3.98.-)
Reaction catalysed:
- (S)-dihydroorotate + fumarate = orotate + succinate
Rhea reactions: (S)-dihydroorotate + fumarate = orotate + succinate (RHEA:30059)
Comments:
- The reaction, which takes place in the cytosol, is the only redox reaction in the de novo biosynthesis of pyrimidine nucleotides.
- Molecular oxygen can replace fumarate in vitro.
- Other class 1 dihydroorotate dehydrogenases use either NAD(+) (EC 1.3.1.14) or NADP(+) (EC 1.3.1.15) as electron acceptor.
- The membrane bound class 2 dihydroorotate dehydrogenase (EC 1.3.5.2) uses quinone as electron acceptor.
- Formerly EC 1.3.3.1.
Cofactors recorded on its proteins: FMN (40)
Pathways recorded on its proteins:
- Pyrimidine metabolism; UMP biosynthesis via de novo pathway (40)

Swiss-Prot proteins (40 in 40 organisms):
- Aeropyrum pernix (strain ATCC 700893 / DSM 11879 / JCM 9820 / NBRC 100138 / K1): pyrD (Q9YFI6)
- Aquifex aeolicus (strain VF5): pyrD (O66461)
- Enterococcus faecalis (strain ATCC 700802 / V583): pyrDA (P59626)
- Kluyveromyces lactis (strain ATCC 8585 / CBS 2359 / DSM 70799 / NBRC 1267 / NRRL Y-1140 / WM37) (Yeast) (Candida sphaerica): URA1 (Q7Z895)
- Lachancea kluyveri (strain ATCC 58438 / CBS 3082 / BCRC 21498 / NBRC 1685 / JCM 7257 / NCYC 543 / NRRL Y-12651) (Yeast) (Saccharomyces kluyveri): URA1 (Q7Z892)
- Lacticaseibacillus paracasei (strain ATCC 334 / BCRC 17002 / CCUG 31169 / CIP 107868 / KCTC 3260 / NRRL B-441) (Lactobacillus paracasei): pyrD (Q038Z3)
- Lactiplantibacillus plantarum (strain ATCC BAA-793 / NCIMB 8826 / WCFS1) (Lactobacillus plantarum): pyrD (P77887)
- Lactobacillus acidophilus (strain ATCC 700396 / NCK56 / N2 / NCFM): pyrD (Q5FJB5)
- Lactobacillus delbrueckii subsp. bulgaricus (strain ATCC 11842 / DSM 20081 / BCRC 10696 / JCM 1002 / NBRC 13953 / NCIMB 11778 / NCTC 12712 / WDCM 00102 / Lb 14): pyrD (Q1G864)
- Lactobacillus delbrueckii subsp. bulgaricus (strain ATCC BAA-365 / Lb-18): pyrD (Q047M3)
- Lactobacillus helveticus (strain DPC 4571): pyrD (A8YVZ9)
- Lactobacillus johnsonii (strain CNCM I-12250 / La1 / NCC 533): pyrD (Q74J29)
- Lactococcus lactis subsp. cremoris (Streptococcus cremoris): pyrDA (Q53ZE5)
- Lactococcus lactis subsp. cremoris (strain MG1363): pyrDA (A2RJT9)
- Lactococcus lactis subsp. lactis (strain IL1403) (Streptococcus lactis): pyrDA (Q9CFC9)
- Limosilactobacillus reuteri (strain DSM 20016) (Lactobacillus reuteri): pyrD (A5VHS3)
- Limosilactobacillus reuteri subsp. reuteri (strain JCM 1112) (Lactobacillus reuteri): pyrD (B2G5A3)
- Naumovozyma castellii (Yeast) (Saccharomyces castellii): URA1 (Q6V3X0)
- Pediococcus pentosaceus (strain ATCC 25745 / CCUG 21536 / LMG 10740 / 183-1w): pyrD (Q03HA9)
- Saccharomyces bayanus (Yeast) (Saccharomyces uvarum x Saccharomyces eubayanus): URA1 (Q7Z894)
- Saccharomyces cerevisiae (strain ATCC 204508 / S288c) (Baker's yeast): URA1 (P28272)
- Saccharomyces mikatae (Yeast): URA1 (Q7Z893)
- Saccharomyces paradoxus (Yeast) (Saccharomyces douglasii): URA1 (Q7Z891)
- Solibacter usitatus (strain Ellin6076): pyrD (Q01YA2)
- Streptococcus agalactiae serotype III (strain NEM316): pyrD (Q8E6L0)
- Streptococcus agalactiae serotype Ia (strain ATCC 27591 / A909 / CDC SS700): pyrD (Q3K2G4)
- Streptococcus agalactiae serotype V (strain ATCC BAA-611 / 2603 V/R): pyrD (Q8E155)
- Streptococcus equi subsp. equi (strain 4047): pyrD (C0M8R7)
- Streptococcus equi subsp. zooepidemicus (strain H70): pyrD (C0MCW6)
- Streptococcus pneumoniae (strain ATCC BAA-255 / R6): pyrDA (Q8DQG9)
- Streptococcus pneumoniae serotype 4 (strain ATCC BAA-334 / TIGR4): pyrDA (Q9X9S0)
- Streptococcus pyogenes serotype M1: pyrD (Q99Z28)
- Streptococcus pyogenes serotype M18 (strain MGAS8232): pyrD (Q8P0C0)
- Streptococcus pyogenes serotype M3 (strain ATCC BAA-595 / MGAS315): pyrD (P0DD66)
- Streptococcus pyogenes serotype M3 (strain SSI-1): pyrD (P0DD67)
- Streptococcus pyogenes serotype M5 (strain Manfredo): pyrD (A2RDV3)
- Streptococcus uberis (strain ATCC BAA-854 / 0140J): pyrD (B9DUS7)
- Sulfurihydrogenibium sp. (strain YO3AOP1): pyrD (B2V726)
- Trypanosoma brucei brucei (strain 927/4 GUTat10.1): Tb927.5.3830 (Q57U83)
- Trypanosoma cruzi (strain CL Brener): pyr4 (Q4D3W2)
